Organism: Homo sapiens

Regulation collected from pathway and interaction resources:
- CASP3 (Caspase-3) activates [this gene product] [InnateDB, SPIKE; PMID 19549685]
- hsa-miR-101* targets the mRNA of [this gene product] [miRDeathDB, ncRDeathDB; PMID 21915098, 22902544, 23483142]
- hsa-miR-101-3p targets the mRNA of [this gene product] [miRDeathDB, miRTarBase, ncRDeathDB; PMID 21915098, 22902544, 23483142]

Intercellular roles and location: intracellular

Target: ATG4D
Identifier: Q86TL0
Protein name: Cysteine protease ATG4D